EP, seed
Arabidopsis thaliana, GreenCells

Tissue: seed

Markers from single-cell data (lncRNA) (9):
- ATHA_LNC000042
- STRG.11353
- ATHA_LNC000534
- AT2G08100 (ncRNA)
- ATHA_LNC000008
- ATHA_LNC000532
- AT1G08097 (ncRNA)
- STRG.11407
- ATHA_LNC000089
